Organism: Homo sapiens

Regulation collected from pathway and interaction resources:
1. ANXA1 (Annexin A1) activates [this gene product] [CellChatDB, CellPhoneDB, CellTalkDB, EMBRACE, Fantom5, Guide2Pharma, HPMR, HPRD, ICELLNET, Ramilowski2015, SIGNOR, SPIKE, Wang, connectomeDB2020, iTALK, scConnect; PMID 10882119, 12560218, 23230437, 13, 15187149, 16189514]
2. GNAI2 (Guanine nucleotide-binding protein G(i) subunit alpha-2) acts on [this gene product] [CellTalkDB, Cellinker, EMBRACE, Fantom5, HPRD, Ramilowski2015, SPIKE, connectomeDB2020, iTALK; PMID 8663057, 16189514]
3. GRK2 (G protein-coupled receptor kinase 2) inhibits [this gene product] [HINT, HPRD, PhosphoNetworks, PhosphoPoint, PhosphoSite, SIGNOR, Wang, phosphoELM; PMID 22447027, 7836371]
4. TAFA4 (Chemokine-like protein TAFA-4) acts on [this gene product] [CellChatDB, CellPhoneDB, connectomeDB2020; PMID 35712659, 25109685]
5. CTSG (Cathepsin G) acts on [this gene product] [CellChatDB, CellPhoneDB; PMID 26516201]
6. FAM3D (Protein FAM3D) acts on [this gene product] [connectomeDB2020; PMID 29853563]
7. MAPK14 (Mitogen-activated protein kinase 14) acts on [this gene product] [PhosphoSite, iPTMnet; PMID 22447027]
8. SAA1 (Serum amyloid A-1 protein) acts on [this gene product] [CellTalkDB, Cellinker, Fantom5, HPRD, Ramilowski2015, iTALK; PMID 10753626]
9. Signalling regulators without a cited paper, each acts on [this gene product]: A0A0S2Z3I6 [iPTMnet]
10. Signalling regulators without a cited paper, each activates [this gene product]: CSF3, LSP1, PPARA, THPO [Wang]
11. Signalling regulators without a cited paper, each inhibits [this gene product]: FN1, VTN [Wang]
12. AR (Androgen receptor) regulates transcription of [this gene product] [HTRIdb; PMID 20610535]
13. E2F4 (Transcription factor E2F4) regulates transcription of [this gene product] [HTRIdb; PMID 17531812]
14. SPI1 (Transcription factor PU.1) represses transcription of [this gene product] [ARACNe-GTEx, ORegAnno, DoRothEA confidence A; PMID 22174875]
15. 3081832 acts on [this gene product] [Guide2Pharma; PMID 11714831, 1373134]
16. Phosphorylation at Ser328 by GRK2 [HPRD, KEA, PhosphoSite, SIGNOR, phosphoELM; PMID 7836371]
17. Phosphorylation at Thr329 by GRK2 [HPRD, KEA, PhosphoSite, SIGNOR, phosphoELM; PMID 7836371]
18. Phosphorylation at Thr331 by GRK2 [HPRD, KEA, PhosphoNetworks, PhosphoSite, SIGNOR, phosphoELM; PMID 7836371]
19. Phosphorylation at Ser332 by GRK2 [HPRD, KEA, PhosphoSite, SIGNOR, phosphoELM; PMID 7836371]
20. Phosphorylation at Thr334 by GRK2 [HPRD, KEA, PhosphoSite, SIGNOR, phosphoELM; PMID 7836371]
21. Phosphorylation at Thr336 by GRK2 [HPRD, KEA, PhosphoSite, SIGNOR, phosphoELM; PMID 7836371]
22. Phosphorylation at Ser338 by GRK2 [HPRD, KEA, PhosphoSite, phosphoELM; PMID 7836371]
23. Phosphorylation at Thr339 by GRK2 [HPRD, KEA, PhosphoSite, SIGNOR, phosphoELM; PMID 7836371]
24. Phosphorylation at Ser342 by MAPK14 [PhosphoSite]
25. Binding partners, no direction known: GNB1 [HINT, Wang; PMID 35365641, 36064945]

Intercellular roles and location: adhesion, cell adhesion, cell surface, cell surface ligand, extracellular, intracellular, plasma membrane, plasma membrane transmembrane, receptor, transmembrane

Target: FPR1
Identifier: P21462
Protein name: N-formyl peptide receptor 1